Purine Nucleosides
Homo sapiens, Comparative Toxicogenomics Database, MeSH D011684

Interactions in context:
- SLC28A2 protein results in increased transport of Purine Nucleosides (PMID 10087507)
